A compound

Properties:
* Formula: C8H16N4O6
* Exact mass: 264.107
* Mol weight: 264.2358

Name of this compound: Bluensidine
KEGG compound C17967

Cross-references:
* PubChem: 96024187
* ChEBI: 81418
* NIKKAJI: J92.783J
